Type: synthetic organic

Targets:
checkpoint kinase 1 [CHEK1] (inhibitor, inhibition; pIC50 7.0; human; PMID 18321713, 15486189)
checkpoint kinase 2 [CHEK2] (inhibitor, inhibition; pIC50 5.5; human; PMID 18077363)
glycogen synthase kinase 3 beta [GSK3B] (inhibitor, inhibition; pIC50 6.3; human; PMID 18077363, 15486189)

Ligand: isogranulatimide